Automatic matches of the figure's words to Homo sapiens gene names (unchecked): GABPA, NFE2L2, MIR4435-2HG, SLC2A1, MIR206, YAP1, ITK, SLC22A3

Caption: Schematic representation of MIR4435-2HG functions in CRC. Increased level of MIR4435-2HG blocks miR-206 which leads to elevation of YAP1 and enhanced cell invasion, migration, proliferation and chemoresistance. In HCT116R cells, the activation of Nrf2 pathway leads to drug resistance; however, knockdown of MIR4435-2HG sensetives cancer cell to chemotherapy through inhibition of Nrf2. Furthermore, MIR4435-2HG can increase CRC progression via promoted GLUT-1
Paper: Long non-coding RNA MIR4435-2HG: a key molecule in progression of cancer and non-cancerous disorders. Majid Ghasemian, et al. Cancer Cell Int. 2022;22:215. PMC9205143, F1
Pathway figure: Long non-coding RNA MIR4435-2HG: a key molecule in progression of cancer and non-cancerous disorders
